EC 2.4.1.344: type 2 galactoside alpha-(1,2)-fucosyltransferase (BRENDA)
Reaction: GDP-beta-L-fucose + beta-D-galactosyl-(1->4)-N-acetyl-beta-D-glucosaminyl-R = GDP + alpha-L-fucosyl-(1->2)-beta-D-galactosyl-(1->4)-N-acetyl-beta-D-glucosaminyl-R
Class: Transferases > Glycosyltransferases > Hexosyltransferases
Synonyms: alpha-(1->2)-L-fucosyltransferase, alpha-2-fucosyltransferase, alpha-2-L-fucosyltransferase, At2g03220, beta-galactoside alpha(1->2)fucosyltransferase, blood group H alpha-2-fucosyltransferase, blood-group substance H-dependent fucosyltransferase, FTA, Ftb, FUT1, FUT2, galactoside 2-alpha-L-fucosyltransferase 1, galactoside 2-alpha-L-fucosyltransferase 2, GDP fucose-lactose fucosyltransferase, GDP-beta-L-fucose:beta-D-galactosyl-R 2-alpha-L-fucosyltransferase, GDP-L-fucose:beta-D-galactoside alpha-(1->2)-L-fucosyltransferase, GDP-L-fucose:beta-D-galactoside alpha-2-L-fucosyltransferase, GDP-L-fucose:lactose fucosyltransferase, guanosine diphospho-L-fucose-lactose fucosyltransferase, guanosine diphosphofucose-beta-D-galactosyl-alpha-2-L-fucosyltransferase, guanosine diphosphofucose-galactoside 2-L-fucosyltransferase, guanosine diphosphofucose-galactosylacetylglucosaminylgalactosylglucosylceramide alpha-L-fucosyltransferase, guanosine diphosphofucose-glycoprotein 2-alpha-fucosyltransferase, guanosine diphosphofucose-glycoprotein 2-alpha-L-fucosyltransferase, guanosine diphosphofucose-lactose fucosyltransferase, H-gene-encoded beta-galactoside alpha(1->2)fucosyltransferase, tll0994
MetaCyc pathways: ABH and Lewis epitopes biosynthesis from type 2 precursor disaccharide; H. pylori 26695 O-antigen biosynthesis; biosynthesis of Lewis epitopes (H. pylori)

Basu, S.; Basu, M.; Chien, J.L. Enzymatic synthesis of a blood group H-related glycosphingolipid by an alpha-fucosyltransferase from bovine spleen (1975), J. Biol. Chem., 250, 2956-2962.
Organisms: Bos taurus
Substrates and products: GDP-beta-L-fucose + beta-D-galactosyl-(1->4)-N-acetyl-D-glucosaminyl-(1->3)-beta-D-galactosyl-(1->4)-glucosylceramide -> GDP + alpha-L-fucosyl-(1->2)-beta-D-galactosyl-(1->4)-N-acetyl-D-glucosaminyl-(1->3)-beta-D-galactosyl-(1->4)-glucosylceramide; enzyme catalyzes the transfer of L-fucose from GDP-L-fucose to a tetraglycosylceramide to form the blood group H-related glycosphingolipid; no substrates: glucosamine, UDP-N-acetyl-galactosamine, and CMP-sialic acid
Metals and ions: Mg2+ (50-70% recovery of activity after EDTA-treatment); Mn2+ (50-70% recovery of activity after EDTA-treatment)
Activators (+): G-3634-A (cationic detergent, optimal rate of reaction at 5 mg/ml); taurocholate (about 36% as effective as G-3634-A)
Inhibitors (-): EDTA (5 mM, 5% residual activtiy); GTP (0.5 mM, 30% inhibition)
KM: 0.36 mM for beta-D-galactosyl-(1->4)-N-acetyl-D-glucosaminyl-(1->3)-beta-D-galactosyl-(1->4)-glucosylceramide (pH 6.4, 37°C); 0.6 mM for GDP-beta-L-fucose (pH 6.4, 37°C)
Localisation: endoplasmic reticulum; membrane
Source tissue: spleen
pH optimum: 6.4 (cacodylate buffer)

Masutani, H.; Kimura, H. Purification and characterization of secretory-type GDP-L-fucose:beta-D-galactoside 2-alpha-L-fucosyltransferase from human gastric mucosa (1995), J. Biochem., 118, 541-545.
Organisms: Homo sapiens
Substrates and products: GDP-beta-L-fucose + beta-D-galactosyl-(1->3)-N-acetyl-D-glucosamine -> GDP + alpha-L-fucosyl-(1->2)-beta-D-galactosyl-(1->3)-N-acetyl-D-glucosamine (i.e. lacto-N-biose I; product: reaction of EC 2.4.1.69); GDP-beta-L-fucose + beta-D-galactosyl-(1->4)-N-acetyl-D-glucosamine -> GDP + alpha-L-fucosyl-(1->2)-beta-D-galactosyl-(1->4)-N-acetyl-D-glucosamine (i.e. N-acetyllactosamine); GDP-beta-L-fucose + phenyl beta-D-galactopyranoside -> GDP + phenyl alpha-L-fucosyl-(1->2)-beta-D-galactopyranoside; enzyme accepts both precursors of type 1 and type 2 H epitopes, catalyzing reactions of EC 2.4.1.69 and EC 2.4.1.344. The enzyme does not display alpha-(1,3)-fucosyltransferase activity or alpha-(1, 4)-fucosyl transferase activity
Metals and ions: Ba2+ (10 mM, 6% of the activity with Mn2+); Ca2+ (10 mM, 45% of the activity with Mn2+); Co2+ (10 mM, 48% of the activity with Mn2+); Mg2+ (10 mM, 65% of the activity with Mn2+); Mn2+ (10 mM, best activator); divalent cation is absolutely required, no activation with Zn2+
KM: 0.095 mM for GDP-beta-L-fucose (pH 7.2, temperature not specified in the publication); 1.1 mM for beta-D-galactosyl-(1->4)-N-acetyl-D-glucosamine (pH 7.2, temperature not specified in the publication); 13 mM for phenyl beta-D-galactopyranoside (pH 7.2, temperature not specified in the publication)
Source tissue: mucosa (gastric mucosa)
Subunits: multimer (x * 65000, SDS-PAGE)
Molecular weight: 65000 Da (x * 65000, SDS-PAGE); 320000 Da (gel filtration)

Bureau, V.; Marionneau, S.; Cailleau-Thomas, A.; Le Moullac-Vaidye, B.; Liehr, T.; Le Pendu, J. Comparison of the three rat GDP-L-fucose:beta-D-galactoside 2-alpha-L-fucosyltransferases FTA, FTB and FTC (2001), Eur. J. Biochem., 268, 1006-1019.
Organisms: Rattus norvegicus
Protein: Fut1 (Q10980), Fut2 (Q10984)
Natural substrates and products: GDP-beta-L-fucose + beta-D-galactosyl-(1->3)-N-acetyl-beta-D-galactosamine -> GDP + alpha-L-fucosyl-(1->2)-beta-D-galactosyl-(1->3)-N-acetyl-beta-D-galactosamine (residues of H type 3 epitopes, reaction of EC 2.4.1.69); GDP-beta-L-fucose + beta-D-galactosyl-(1->3)-N-acetyl-beta-D-glucosamine -> GDP + alpha-L-fucosyl-(1->2)-beta-D-galactosyl-(1->3)-N-acetyl-beta-D-glucosamine (residues of H type 1 epitopes, reaction of EC 2.4.1.69); GDP-beta-L-fucose + beta-D-galactosyl-(1->4)-N-acetyl-beta-D-galactosamine -> GDP + alpha-L-fucosyl-(1->2)-beta-D-galactosyl-(1->4)-N-acetyl-beta-D-galactosamine (residues of H type 3 epitopes, reaction of EC 2.4.1.69); GDP-beta-L-fucose + beta-D-galactosyl-(1->4)-N-acetyl-beta-D-glucosamine -> GDP + alpha-L-fucosyl-(1->2)-beta-D-galactosyl-(1->4)-N-acetyl-beta-D-glucosamine (residues of H type 2 epitopes); GDP-beta-L-fucose + phenyl beta-D-galactopyranoside -> GDP + phenyl alpha-L-fucosyl-(1->2)-beta-D-galactopyranoside
KM: 0.024 mM for GDP-beta-L-fucose (pH 7.2, 37°C); 0.068 mM for GDP-beta-L-fucose (pH 7.2, 37°C); 5.2 mM for beta-D-galactosyl-(1->4)-N-acetyl-beta-D-glucosamine (pH 7.2, 37°C); 20 mM for beta-D-galactosyl-(1->4)-N-acetyl-beta-D-glucosamine (pH 7.2, 37°C); 25 mM for phenyl beta-D-galactopyranoside (pH 7.2, 37°C); 33 mM for phenyl beta-D-galactopyranoside (pH 7.2, 37°C)
Function: physiological function (isoform Fta allows synthesis of H type 2 and H type 3 histo-blood group antigen epitopes at the cell surface. In Chinese hamster ovary cells transfected by FTA, FTA is able to synthesize H type 2 epitopes on a large set of glycoproteins)
Source tissue: intestine (small and large intestine); intestine (small and large intestines); no cDNA detected in urinary bladder, the testis, the seminal vesicle, the ovary, the uterus, the spleen, the brain or muscle; olfactory bulb; salivary gland; skin; stomach
Cloning: transfection of Chinese hamster ovary cells
Names used: FTA; Ftb; FUT1; FUT2; galactoside 2-alpha-L-fucosyltransferase 1; galactoside 2-alpha-L-fucosyltransferase 2

Cheng, P.W.; DeVries, A. Mucin biosynthesis. Enzymic properties of human-tracheal epithelial GDP-L-fucose:beta-D-galactoside alpha-(1->2)-L-fucosyltransferase (1986), Carbohydr. Res., 149, 253-261.
Organisms: Homo sapiens
Substrates and products: GDP-beta-L-fucose + beta-D-galactosyl-(1->4)-N-acetyl-beta-D-glucosaminyl-R -> GDP + alpha-L-fucosyl-(1->2)-beta-D-galactosyl-(1->4)-N-acetyl-beta-D-glucosaminyl-R; GDP-beta-L-fucose + freezing point-depressing glycoprotein -> GDP + alpha-L-fucosyl-freezing point-depressing glycoprotein; GDP-beta-L-fucose + phenyl beta-D-galactopyranoside -> GDP + phenyl alpha-L-fucosyl-(1->2)-beta-D-galactopyranoside; enzyme transfers L-fucose from GDP-L-fucose to an acceptor containing a beta-D-galactopyranosyl group at the nonreducing terminal
Metals and ions: Ba2+ (about 2-2.5fold activation); Ca2+ (or Mn2+, about 3fold activation, maximum activity at 20-30 mM); Mg2+ (about 2-2.5fold activation); Mn2+ (or Ca2+, about 3fold activation, maximum activity at 20-30 mM)
Activators (+): Triton X-100 (maximum activity at 0.05%. Inhibitory above 0.2%); Triton X-100 (maximum activity at 0.5%, inhibitory above 2%)
Inhibitors (-): Cd2+ (25 mM, 1% residual activity); Co2+ (25 mM, 1% residual activity); Fe2+ (25 mM, about 40% residual activity); GDP (10 mM, almost complete inhibition); GMP (10 mM, almost complete inhibition); GTP (10 mM, almost complete inhibition); IDP (10 mM, 60-75% inhibition); IMP (10 mM, 60-75% inhibition); ITP (10 mM, 60-75% inhibition); N-ethylmaleimide (10 mM, almost complete inhibition); UTP (10 mM, 30-32% inhibition); XDP (10 mM, 60-75% inhibition); XMP (10 mM, 30-32% inhibition); Zn2+ (25 mM, 1% residual activity)
KM: 0.29 mM for GDP-beta-L-fucose (pH 6.5, 37°C); 5.7 mM for freezing point-depressing glycoprotein (pH 6.5, 37°C); 25.4 mM for phenyl beta-D-galactopyranoside (pH 6.5, 37°C)
Source tissue: trachea
pH optimum: 6.5
Names used: GDP-L-fucose:beta-D-galactoside alpha-(1->2)-L-fucosyltransferase

Kyprianou, P.; Betteridge, A.; Donald, A.S.; Watkins, W.M. Purification of the blood group H gene associated alpha-2-L-fucosyltransferase from human plasma (1990), Glycoconj. J., 7, 573-588.
Organisms: Homo sapiens
Substrates and products: GDP-beta-L-fucose + 2-nitrophenyl beta-D-galactopyranoside -> GDP + 2-nitrophenyl alpha-L-fucosyl-(1->2)-beta-D-galactopyranoside (product: 137% of the activity with phenyl beta-D-galactopyranoside); GDP-beta-L-fucose + beta-D-galactosyl-(1->3)-N-acetyl-D-glucosamine -> GDP + alpha-L-fucosyl-(1->2)-beta-D-galactosyl-(1->3)-N-acetyl-D-glucosamine (i.e. lacto-N-biose I, reaction of EC 2.4.1.69; product: 82% of the activity with phenyl beta-D-galactopyranoside); GDP-beta-L-fucose + beta-D-galactosyl-(1->3)-N-acetyl-D-glucosaminyl-(1->3)-beta-D-galactosyl-(1->4)-D-glucose -> GDP + alpha-L-fucosyl-(1->2)-beta-D-galactosyl-(1->4)-N-acteyl-D-glucosaminyl-(1->3)-beta-D-galactosyl-(1->4)-D-glucose (i.e. lacto-N-tetraose, residues of H type 1 epitopes, reaction of EC 2.4.1.69; product: 131% of the activity with phenyl beta-D-galactopyranoside); GDP-beta-L-fucose + beta-D-galactosyl-(1->4)-N-acetyl-D-glucosamine -> GDP + alpha-L-fucosyl-(1->2)-beta-D-galactosyl-(1->4)-N-acetyl-D-glucosamine (i.e. N-acetyllactosamine; product: 80% of the activity with phenyl beta-D-galactopyranoside); GDP-beta-L-fucose + beta-D-galactosyl-(1->4)-N-acetyl-D-glucosaminyl-(1->3)-beta-D-galactosyl-(1->4)-D-glucose -> GDP + alpha-L-fucosyl-(1->2)-beta-D-galactosyl-(1->4)-N-acetyl-D-glucosaminyl-(1->3)-beta-D-galactosyl-(1->4)-D-glucose (i.e. lacto-N-neotetraose, residues of H type 2 epitopes; product: 113% of the activity with phenyl beta-D-galactopyranoside); GDP-beta-L-fucose + phenyl beta-D-galactopyranoside -> GDP + phenyl alpha-L-fucosyl-(1->2)-beta-D-galactopyranoside; the enzyme transfers fucose equally well to type I (Galbeta-(1->3)-GIcNAc) and type 2 (Galbeta-(1->4)-GIcNAc) substrates but type 3 (Galbeta-(1->3)-GalNAc) structures are less efficient acceptors
Inhibitors (-): beta-D-galactosyl-(1->3)-N-acetyl-D-glucosaminyl-(1->3)-beta-D-galactosyl-(1->4)-D-glucose (i.e. lacto-N-tetraose, competitive with respect to N-acetyllactosamine); beta-D-galactosyl-(1->4)-N-acetyl-D-glucosaminyl-(1->3)-beta-D-galactosyl-(1->4)-D-glucose (i.e. lacto-N-neotetraose, competitive with respect to lacto-N-biose I)
KM: 3.4 mM for beta-D-galactosyl-(1->3)-N-acetyl-D-glucosaminyl-(1->3)-beta-D-galactosyl-(1->4)-D-glucose (pH 7.0, 37°C); 4 mM for phenyl beta-D-galactopyranoside (pH 7.0, 37°C); 5 mM for beta-D-galactosyl-(1->4)-N-acetyl-D-glucosaminyl-(1->3)-beta-D-galactosyl-(1->4)-D-glucose (pH 7.0, 37°C); 5 mM for beta-D-galactosyl-(1->4)-N-acetyl-D-glucosamine (pH 7.0, 37°C)
Source tissue: blood plasma
Molecular weight: 158000 Da (gel filtration)
pH optimum: 6.5-7
Purification: purification from plasma

Rajan, V.; Larsen, R.; Ajmera, S.; Ernst, L.; Lowe, J. A cloned human DNA restriction fragment determines expression of a GDP-L-fucose:beta-D-galactoside 2-alpha-L-fucosyltransferase in transfected cells. Evidence for isolation and transfer of the human H blood group locus (1989), J. Biol. Chem., 264, 11158-11167.
Organisms: Homo sapiens
Substrates and products: GDP-beta-L-fucose + phenyl beta-D-galactopyranoside -> GDP + phenyl alpha-L-fucosyl-(1->2)-beta-D-galactopyranoside
KM: 0.011 mM for GDP-beta-L-fucose (pH 6.1, 37°C); 1.9 mM for phenyl beta-D-galactopyranoside (pH 6.1, 37°C)
Function: physiological function (de novo expression of a H type a-(1,2)-fucosyltransferase transfected into COS-1 cells)

Ernst, L.; Rajan, V.; Larsen, R.; Ruff, M.; Lowe, J. Stable expression of blood group H determinants and GDP-L-fucose:beta-D-galactoside 2-alpha-L-fucosyltransferase in mouse cells after transfection with human DNA (1989), J. Biol. Chem., 264, 3436-3447.
Organisms: Homo sapiens
Substrates and products: GDP-beta-L-fucose + phenyl beta-D-galactopyranoside -> GDP + phenyl alpha-L-fucosyl-(1->2)-beta-D-galactopyranoside
Function: physiological function (transfected human DNA sequences in mouse L-cells determine expression of the (alpha-1,2)fucosyltransferases in the mouse transfectants. Primary transfectants express cell surface type II blood group H antigen and (alpha-l,2)fucosyltransferase activity)
Source tissue: A-431 cell

Koda, Y.; Soejima, M.; Kimura, H. Structure and expression of H-type GDP-L-fucose:beta-D-galactoside 2-alpha-L-fucosyltransferase gene (FUT1). Two transcription start sites and alternative splicing generate several forms of FUT1 mRNA (1997), J. Biol. Chem., 272, 7501-7505.
Organisms: Homo sapiens
Source tissue: Colo-201 cell; HEL cell; KATO-III cell
Application: medicine (FUT1 transcript is expressed in some of tumor cell lines. The FUT1 transcript has several forms generated by two distinct transcription start sites and alternative splicing. Two transcription initiation sites of the FUT1 have been identified in gastric cancer cells and in ovarian cancer cells. Only exon 1A is a transcription start site in one more gastric cancer cell line, two colonic cancer cell lines, and in K562 cells, whereas only exon 2A has been identified in HEL cells and in bone marrow cells)
Names used: FUT1

Larsen, R.; Ernst, L.; Nair, R.; Lowe, J. Molecular cloning, sequence, and expression of a human GDP-L-fucose:beta-D-galactoside 2-alpha-L-fucosyltransferase cDNA that can form the H blood group antigen (1990), Proc. Natl. Acad. Sci. USA, 87, 6674-6678.
Organisms: Homo sapiens
Protein: FUT1 (P19526)
Localisation: Golgi apparatus; membrane (sequence predicts a type II transmembrane protein)
Cloning: expression of the COOH-terminal domain predicted to be Golgi-resident in COS-1 cells as a catalytically active, secreted, and soluble protein A fusion peptide
Names used: FUT1

Sun, J.; Thurin, J.; Cooper, H.S.; Wang, P.; Mackiewicz, M.; Steplewski, Z.; Blaszczyk-Thurin, M. Elevated expression of H type GDP-L-fucose:beta-D-galactoside alpha-2-L-fucosyltransferase is associated with human colon adenocarcinoma progression (1995), Proc. Natl. Acad. Sci. USA, 92, 5724-5728.
Organisms: Homo sapiens
Application: medicine (transcript level for beta-D-galactoside alpha-2-L-fucosyltransferase is 40- and 340fold increased in all adenocarcinomas and tumor cell lines, respectively, compared to normal colon mucosa where a low level of mRNA transcript is detected. A variable increase in mRNA transcript levels is observed in 50% of adenomatous polyps. There are no tumor-associated allelic variations found within the H beta-D-galactoside alpha-2-Lfucosyltransferase cDNA)

Ohashi, H.; Ohashi, T.; Misaki, R.; Fujiyama, K. Arabidopsis thaliana alpha1,2-l-fucosyltransferase catalyzes the transfer of l-galactose to xyloglucan oligosaccharides (2019), FEBS Lett., 593, 187-194 .
Organisms: Arabidopsis thaliana
Protein: FUT1 (Q9SWH5) (isoform FUT1)
Substrates and products: GDP-L-Fuc + xyloglucan -> GDP + alpha-L-Fuc-xyloglucan (acceptor is nonlabeled XLLG oligosaccharide); GDP-L-Gal + xyloglucan -> GDP + alpha-L-Gal-xyloglucan (acceptor is nonlabeled XLLG oligosaccharide); no L-galactosyltransferase activities are detected toward XLLG-2-aminopyridine and XXLG-2-aminopyridine
Metals and ions: Ca2+ (5 mM, 8-13% stimulation); Mg2+ (5 mM, 8-13% stimulation); no divalent cation required
Inhibitors (-): Mn2+ (10 mM, 16% inhibition)
Localisation: membrane (recombinant protein)
pH optimum: 7-7.5
Temperature optimum: 20-25 °C
Temperature range: 40 °C (no activity above)
Cloning: expression in Schizosaccharomyces pombe
Names used: At2g03220; FUT1

Rocha, J.; Ciceron, F.; Lerouxel, O.; Breton, C.; de Sanctis, D. The galactoside 2-alpha-L-fucosyltransferase FUT1 from Arabidopsis thaliana crystallization and experimental MAD phasing (2016), Acta Crystallogr. Sect. F, 72, 564-568 .
Organisms: Arabidopsis thaliana
Protein: FUT1 (Q9SWH5)
Crystal structure: structure at 1.95 A resolution. Crystals belong to the monoclinic space group P21, with unit-cell parameters a 87.6, b 84.5, c 150.3 A , beta 96.3°
Names used: FUT1

Zhao, C.; Wu, Y.; Yu, H.; Shah, I.; Li, Y.; Zeng, J.; Liu, B.; Mills, D.; Chen, X. One-pot multienzyme (OPME) synthesis of human blood group H antigens and a human milk oligosaccharide (HMOS) with highly active Thermosynechococcus elongatus alpha1-2-fucosyltransferase (2016), Chem. Commun. (Camb.), 52, 3899-3902 .
Organisms: Thermosynechococcus vestitus
Protein: tll0994 (Q8DK72)
Substrates and products: GDP-beta-L-fucose + beta-D-Gal-(1->3)-beta-D-GlcNAc-2-anthranilic acid aglycone -> GDP + alpha-L-Fuc-(1->2)-beta-D-Gal-(1->3)-beta-D-GlcNAc-2-anthranilic acid aglycone; enzyme works well with type I (Galbeta1-3GlcNAcbetaOR) and its derivative (Galbeta1-3GlcNAcalphaOR), Type III (Galbeta1-3GalNAcalphaOR), and type IV (Galbeta1-3GalNAcbetaOR) acceptors for adding a fucose alpha1-2-linked to the terminal galactose residue. Type II (Galbeta1-4GlcNAcbetaOR) and type V (Galbeta1-4GlcbetaOR) glycans are not good acceptors
Metals and ions: Mg2+ (5-20 mM, about 2fold increase in activity); Mn2+ (5-20 mM, about 2fold increase in activity); no divalnet cation required
Inhibitors (-): DTT (10 mM, slight inhibition); EDTA (10 mM, slight inhibition)
KM: 0.56 mM for GDP-beta-L-fucose (donor hydrolysis reaction, pH not specified in the publication, temperature not specified in the publication); 0.73 mM for GDP-beta-L-fucose (fucosyl transferase reaction, pH not specified in the publication, temperature not specified in the publication); 0.79 mM for beta-D-Gal-(1->3)-beta-D-GlcNAc-2-anthranilic acid aglycone (pH not specified in the publication, temperature not specified in the publication)
kcat: 0.005 s-1 for GDP-beta-L-fucose (donor hydrolysis reaction, pH not specified in the publication, temperature not specified in the publication); 0.333 s-1 for beta-D-Gal-(1->3)-beta-D-GlcNAc-2-anthranilic acid aglycone (pH not specified in the publication, temperature not specified in the publication); 0.483 s-1 for GDP-beta-L-fucose (fucosyl transferase reaction, pH not specified in the publication, temperature not specified in the publication)
kcat/KM: 0.009 mM-1 s-1 for GDP-beta-L-fucose (donor hydrolysis reaction, pH not specified in the publication, temperature not specified in the publication); 0.422 mM-1 s-1 for beta-D-Gal-(1->3)-beta-D-GlcNAc-2-anthranilic acid aglycone (pH not specified in the publication, temperature not specified in the publication); 0.602 mM-1 s-1 for GDP-beta-L-fucose (fucosyl transferase reaction, pH not specified in the publication, temperature not specified in the publication)
pH optimum: fucosyl donor hydrolysis activity is minimum in the pH range 5.0-8.0. An optimal pH at 9.5 is observed for the GDP-fucose hydrolysis activity; 4.5-6 (broad)
pH range: 6.5 (about 85% of maximum activity)
Temperature optimum: 30-45 °C
Application: synthesis (enzyme is applied in an efficient one-pot multienzyme fucosylation system for high-yield synthesis of human blood group H antigens containing beta1-3-linked galactosides and an important human milk oligosaccharide lacto-N-fucopentaose I in preparative and gram scales)
Names used: tll0994

Saku, A.; Hirose, K.; Ito, T.; Iwata, A.; Sato, T.; Kaji, H.; Tamachi, T.; Suto, A.; Goto, Y.; Domino, S.; Narimatsu, H.; Kiyono, H.; Nakajima, H. Fucosyltransferase 2 induces lung epithelial fucosylation and exacerbates house dust mite-induced airway inflammation (2019), J. Allergy Clin. Immunol., 144, 698-709.e9 .
Organisms: Mus musculus
Protein: Fut2 (Q9JL27)
Function: physiological function (on allergen inhalation, lung epithelial cells are heavily alpha(1,2)fucosylated by Fut2, which is induced by the IL-13-signal transducer and activator of transcription 6 pathway. Fut2-deficient mice lack lung epithelial fucosylation and show significantly attenuated eosinophilic inflammation and airway hyperresponsiveness in house dust mite-induced asthma models. Complement C3 is accumulated in fucosylated areas. Fut2-/- mice show significantly reduced levels of C3a and impaired accumulation of C3a receptor-expressing monocyte-derived dendritic cells in the lung on house dust mite challenge)
Source tissue: epithelium; lung

Barton, S.; Murray, R.; Lillycrop, K.; Inskip, H.; Harvey, N.; Cooper, C.; Karnani, N.; Zolezzi, I.; Sprenger, N.; Godfrey, K.; Binia, A. FUT2 genetic variants and reported respiratory and gastrointestinal illnesses during infancy (2019), J. Infect. Dis., 219, 836-843 .
Organisms: Homo sapiens
Protein: FUT2 (Q10981) (isoform Fut2)
Application: medicine (FUT2 SNPs rs601338 and rs602662 are associated with the risks of respiratory and diarrheal illnesses, as well as vomiting and nocturnal cough, from birth to 24 months of age in infants. The risk of diarrheal infections is significantly higher among infants possessing the G allele as compared to those with the A alleles in FUT2 SNPs. Longer breastfeeding duration predicted a lower risk of diarrhea, independent of infant FUT2 genotype)
Names used: FUT2